Source: MetaCyc pathway diagram

Processes:
1. oxaloacetate + glu <=> asp + 2-oxoglutarate
   catalysed by: AspC (needs or is activated by PLP) (inhibited by maleate, (S)-4-amino-4,5-dihydro-2-thiophenecarboxylate, 2-methylaspartate); aspartate transaminase [multifunctional]; aspartate transaminase; aspartate aminotransferase (needs or is activated by PLP) (inhibited by sodium tetrahydridoborate); AspC; aspartate aminotransferase; SerC; aspartate transaminase [mitochondrion]; aspartate aminotransferase 1; aspartate aminotransferase (needs or is activated by PLP) (inhibited by maleate, succinate, glutarate, adipate)
2. ATP + asp => ADP + L-aspartyl-4-phosphate
   catalysed by: YclM (needs or is activated by thr) (inhibited by lys); ThrA (needs or is activated by L-homoserine) (inhibited by thr, lys); aspartokinase (aspartokinase β subunit, aspartokinase α subunit); AT3G02020; LysC (inhibited by leu, lys, S-(2-aminoethyl)-L-cysteine); aspartate kinase II (aspartate kinase II β subunit, aspartate kinase II α subunit) (needs or is activated by K+, ammonium) (inhibited by lys); MetL; LysC; aspartate kinase (needs or is activated by Mg2+) (inhibited by thr)
3. H+ + L-aspartyl-4-phosphate + NADPH <=> NADP+ + L-aspartate-semialdehyde + phosphate
   catalysed by: Asd; Asd (inhibited by formaldehyde); aspartate semialdehyde dehydrogenase; Asd (inhibited by 5,5'-dithio-bis-2-nitrobenzoate, p-hydroxymercuribenzoate, L-cystine, L-2-amino-4-oxo-5-chloropentanoate, ammonium, K+, N-ethylmaleimide, borate, tris, Na+, glutathione, iodoacetate)
4. H+ + L-aspartate-semialdehyde + NAD(P)H => L-homoserine + NAD(P)+
   catalysed by: ThrA (needs or is activated by ATP, K+) (inhibited by thr, L-2-amino-4-oxo-5-chloropentanoate); MetL
5. L-homoserine + ATP => O-phospho-L-homoserine + ADP + H+
   catalysed by: ThrB (needs or is activated by Mg2+) (inhibited by thr); ThrB (needs or is activated by K+, Mg2+) (inhibited by L-homoserine, 2-aminobutanoate, thr, cys, L-homocysteine, 2-chloro-L-alanine, lys); Hsk [chloroplast]
6. H2O + O-phospho-L-homoserine => phosphate + thr
   catalysed by: ThrC (needs or is activated by PLP) (inhibited by 4-phosphooxy-L-threonine); ThrC
7. thr => H2O + (2Z)-2-aminobut-2-enoate + H+
8. (2Z)-2-aminobut-2-enoate => 2-iminobutanoate
9. H+ + 2-iminobutanoate + H2O => ammonium + 2-oxobutanoate
   catalysed by: RidA
10. pyruvate + H+ + 2-oxobutanoate => (S)-2-aceto-2-hydroxybutanoate + CO2
   catalysed by: acetohydroxy-acid synthase (IlvB, IlvN); AHAS (IlvB, IlvH); acetolactate synthase / acetohydroxybutanoate synthase (IlvH, IlvI) (needs or is activated by thiamine diphosphate, FAD, Mg2+) (inhibited by val, leu); AHAS (IlvM, IlvG) (needs or is activated by FAD, thiamine diphosphate) (inhibited by val, leu); AHASI (IlvB, IlvN) (needs or is activated by thiamine diphosphate, FAD, Mg2+) (inhibited by val)
11. NADPH + (S)-2-aceto-2-hydroxybutanoate + H+ => (R)-2,3-dihydroxy-3-methylpentanoate + NADP+
   catalysed by: IlvC
12. (R)-2,3-dihydroxy-3-methylpentanoate => (S)-3-methyl-2-oxopentanoate + H2O
   catalysed by: dihydroxy-acid dehydratase; IlvD (needs or is activated by a [4Fe-4S] iron-sulfur cluster) (inhibited by p-chloromercuribenzoate, NaF); IlvD (needs or is activated by Ni2+, Mn2+, Mg2+, Fe2+, Co2+, an iron-sulfur cluster) (inhibited by hydrogen cyanide, Cu2+, O2); IlvD
13. glu + (S)-3-methyl-2-oxopentanoate <=> ile + 2-oxoglutarate
   catalysed by: IlvE; branched-chain amino acid aminotransferase

The pathway described above is: superpathway of L-isoleucine biosynthesis I

Identifier: PWY-3001
